Relations of Homo sapiens GIT1 in PhosphoSitePlus, through Pathway Commons

GIT1 has its phosphorylation controlled by PAK1 [PMID 16246726, 16797488, 22251793, 24719451, 27251275]; PRKD3 [PMID 22893698]; PTK2 [PMID 20689073, 22302306]; SRC [PMID 12695502, 14523024, 17310244, 20689073, 22302306, 24699139].